ACVR2B
Organism: Homo sapiens
Modification: phosphorylation
Protein name: Activin receptor type-2B

Substrates and sites (the sources may list a subunit or partner of the modifying enzyme):
- ACVR1B: Thr206 [SIGNOR; PMID 8622651]